Candidate Homo sapiens genes, from OCR of the figure and alias matching: ARC, EGR1, NPAS4, MTOR

Caption: All lines are hypothetical. Molecules and processes in green are known to be involved in the initiation of reconsolidation. Molecules and process in black are known to be involved in reconsolidation of fear conditioning. Purple labels denote molecules or elements whose role is not established for fear conditioning, but are part of an established intracellular signaling pathway. AC, adenyl cyclase; AKAP, A-kinase anchoring protein; Arc, activity-regulated cytoskeletal-associated protein; β-AR, Beta Adrenergic Receptor; BDNF, brain derived neurotrophic factor; Ca2+, Calcium; CREB, cAMP Response Element (CRE) binding protein; Egr-1, Early Growth Response Protein 1; MAPK, Mitogen Activated Protein Kinase; mTOR Mammalian Target of Rapamycin; NMDA-R, N-methyl-d-aspartate Glutamate Receptor; Npas4, Neuronal PAS domain protein 4; RNA, Ribonucleic Acid.
Paper: MOLECULAR MECHANISMS OF FEAR LEARNING AND MEMORY. Joshua P. Johansen, et al. Cell. ;147(3):509-524. PMC3215943, FIGURE 4
Pathway figure: MOLECULAR MECHANISMS OF FEAR LEARNING AND MEMORY
